Synthesis of nitric oxide and transduction cascades
Neuronal nitric oxide synthase expressing neurons: a journey from birth to neuronal circuits. Ludovic Tricoire, et al. Front Neural Circuits. 2012;6:82. PMC3514612, F7

Synthesis of nitric oxide and transduction cascades. Neuronal nitric oxide synthase (nNOS) is activated by a calcium-dependant calmodulin. NOS produces nitric oxide (NO) upon oxidation of arginine into citrulline. NO diffuses and act on presynaptic or postsynaptic targets. A well-known pathway of NO is through the activation of guanylyl cyclase (GC) that activates a protein kinase G (PKG) leading to Erk activation and the stabilization of TORC1 a CREB co-activator. CAT, cation and anion transporter; PL. M, plasma membrane. Adapted from Gallo and Iadecola ().

Automatic matches of the figure's words to Homo sapiens gene names (unchecked): CAT, ELK1, BDNF, ARC
